RY 008
Rattus norvegicus, Comparative Toxicogenomics Database, MeSH C113975

RY 008 affects the expression of mRNA:
- Sstr3 (PMID 16162846)

Interactions in context:
- RY 008 inhibits the reaction [bisphenol A results in decreased expression of SSTR3 mRNA] (PMID 16162846)
